Enzyme: tissue kallikrein
EC 3.4.21.35
Class: Hydrolases > Acting on peptide bonds (peptidases) > Serine endopeptidases
Also called: glandular kallikrein; pancreatic kallikrein; submandibular kallikrein; submaxillary kallikrein; kidney kallikrein; urinary kallikrein; kallikrein; salivary kallikrein; kininogenin; kininogenase; callicrein; glumorin; padreatin; padutin; kallidinogenase; bradykininogenase; depot-padutin; urokallikrein; dilminal D; onokrein P

Reaction:
- Preferential cleavage of Arg! bonds in small molecule substrates. Highly selective action to release kallidin (lysyl-bradykinin) from kininogen involves hydrolysis of Met! or Leu!. The rat enzyme is unusual in liberating bradykinin directly from autologous kininogens by cleavage at two Arg! bonds [5]

Comment:
- Formed from tissue prokallikrein by activation with trypsin. In peptidase family S1 (trypsin family). A large number of tissue kallikrein-related sequences have been reported for rats [16] and mice [7], though fewer seem to exist in other mammals. The few that have been isolated and tested on substrates include mouse gamma-renin (EC 3.4.21.54), submandibular proteinase A [2,15], epidermal growth-factor-binding protein, nerve growth factor gamma-subunit, rat tonin [3,4,9], submaxillary proteinases A and B [10], T-kininogenase [18], kallikreins k7 and k8 [17] and human prostate-specific antigen (gamma-seminoprotein, [6])

Orthologs:
- tissue kallikrein (KLK1_2, K01325): human KLK1, KLK2

History:
- EC 3.4.21.35 created 1965 as EC 3.4.4.21, transferred 1972 to EC 3.4.21.8, part transferred 1981 to EC 3.4.21.35

References:
- Fiedler F et al. Porcine glandular kallikreins. Methods Enzymol 80 Pt C:493-532 (1981) PMID:7043199
- Anundi H et al. Partial amino-acid sequence of the epidermal growth-factor-binding protein. Eur J Biochem 129:365-71 (1982) PMID:6295764
- Pesquero JL et al. Effect of substrate size on tonin activity. Biochem Biophys Res Commun 108:1441-6 (1982) PMID:6295383
- Gutkowska J et al. Kinetic studies of rat renin and tonin on purified rat angiotensinogen. Can J Biochem Cell Biol 62:137-42 (1984) PMID:6097352
- Kato H et al. Demonstration of arginyl-bradykinin moiety in rat HMW kininogen: direct evidence for liberation of bradykinin by rat glandular kallikreins. Biochem Biophys Res Commun 127:289-95 (1985) PMID:3844939
- Akiyama K et al. The chymotrypsin-like activity of human prostate-specific antigen, gamma-seminoprotein. FEBS Lett 225:168-72 (1987) PMID:3691800
- Evans BA et al. Mouse glandular kallikrein genes. Structure and partial sequence analysis of the kallikrein gene locus. J Biol Chem 262:8027-34 (1987) PMID:3036794
- Fiedler F. Effects of secondary interactions on the kinetics of peptide and peptide ester hydrolysis by tissue kallikrein and trypsin. Eur J Biochem 163:303-12 (1987) PMID:3643848
- Fujinaga M and James MN. Rat submaxillary gland serine protease, tonin. Structure solution and refinement at 1.8 A resolution. J Mol Biol 195:373-96 (1987) PMID:2821276
- Kato H et al. Characterization of serine proteinases isolated from rat submaxillary gland: with special reference to the degradation of rat kininogens by these enzymes. J Biochem 102:1389-404 (1987) PMID:3482210
- Bailey GS. Rat pancreas kallikrein. Methods Enzymol 163:115-28 (1988) PMID:3237072
- Blaber M et al. Substrate specificities of growth factor associated kallikreins of the mouse submandibular gland. Biochemistry 28:7813-9 (1989) PMID:2611215
- Chao J and Chao L. Rat urinary kallikrein. Methods Enzymol 163:128-43 (1988) PMID:3070295
- Zakrevskaia SF. [Effectiveness of outpatient dental care for the schoolchildren of Arkhangelsk] Stomatologiia (Mosk) 67:62-3 (1988) PMID:2975076
- Bertrand R et al. Selective cleavage at lysine of the 50 kDa-20 kDa connector loop segment of skeletal myosin S-1 by endoproteinase Arg-C. FEBS Lett 246:171-6 (1989) PMID:2523317
- Wines DR et al. Organization and expression of the rat kallikrein gene family. J Biol Chem 264:7653-62 (1989) PMID:2708383
- Elmoujahed A et al. Substrate specificity of two kallikrein family gene products isolated from the rat submaxillary gland. FEBS Lett 265:137-40 (1990) PMID:2194829
- Xiong W et al. Purification and characterization of a kallikrein-like T-kininogenase. J Biol Chem 265:2822-7 (1990) PMID:2303430
